Phenylalanine metabolism in an unnamed organism
Subsystem of hp26695 (BioModels MODEL2404260001), a genome-scale metabolic model of an unnamed organism. It holds 2 reactions and 2 genes.
The model assigns no subsystems; reactions are grouped by the KEGG pathway of their KEGG reaction, so a group may be only a fragment of its pathway.

1. Amidase, EC 3.5.1.4
   2 Phenylacetamide + H2O → Phenylacetic acid + Ammonium  (cytosol)
   Genes: amiE [HP0294]

2. Phenylalanine transaminase, EC 2.6.1.1, 2.6.1.5, 2.6.1.57, 2.6.1.58, 2.6.1.9
   2-Oxoglutarate + L-Phenylalanine ⇌ Phenylpyruvate + L-Glutamate  (cytosol)
   Genes: HP0672